EC 4.6.1.19: ribonuclease T2 (BRENDA) (part 1 of 4)
Reaction: RNA + H2O = an [RNA fragment]-3'-nucleoside-3'-phosphate + a 5'-hydroxy-ribonucleotide-3'-[RNA fragment]
Class: ribonuclease T2

Uchida, T.; Egami, F. Microbial ribonucleases with special reference to RNases T1, T2, N1, and U2 (1971), The Enzymes, 3rd Ed. (Boyer, P. D. , ed. ), 4, 205-250.
Organisms: Aspergillus oryzae
Reaction and mechanism: RNA + H2O = an [RNA fragment]-3'-nucleoside-3'-phosphate + a 5'-hydroxy-ribonucleotide-3'-[RNA fragment] (two-stage endonucleolytic cleavage to 3'-phosphomononucleotides and 3'-phosphooligonucleotides with 2',3'-cyclic phosphate intermediates: first step reversible cleavage of phosphodiester bond between 3'-adenylic acid group and 5'-hydroxyl group at adjacent nucleotides in RNA chain with formation of nucleoside 2',3'-cyclic phosphates and oligonucleotides with 2',3'-cyclic phosphate at 3'-terminal, second step: hydrolysis of terminal cyclic phosphate groups with formation of corresponding 3'-phosphates)
Substrates and products: 2',3'-cAMP + H2O -> ?; 2',3'-cCMP + H2O -> ?; 2',3'-cGMP + H2O -> ?; 2',3'-cUMP + H2O -> ?; RNA + H2O -> 3'-phosphomononucleotides (two-stage endonucleolytic cleavage to 3'-phosphomononucleotides and 3'-phosphooligonucleotides with 2',3'-cyclic phosphate intermediates, first step reversible cleavage of phosphodiester bond between 3'-adenylic acid group and 5'-hydroxyl group at adjacent nucleotides in RNA chain with formation of nucleoside 2',3'-cyclic phosphates and oligonucleotides with 2',3'-cyclic phosphate at 3'-terminal, second step: hydrolysis of terminal cyclic phosphate groups with formation of corresponding 3'-phosphates, no base specificity)
Inhibitors (-): 2'-AMP; 2'-CMP; 2'-GMP; 3'-AMP; AgNO3; Cu2+; Fe2+; Hg2+; MgCl2 (slight); Mn2+; Na2S; NaCl; Zn2+
KM: 0.23 mM for 2',3'-cAMP; 0.4 mM for 2',3'-cCMP; 6.1 mM for 2',3'-cUMP; 6.5 mM for 2',3'-cGMP
Source tissue: commercial preparation (Takadiastase powder)
Post-translational modification: glycoprotein (12-15% carbohydrate, RNase T2-A: mannose, glucose, RNase T2-B: mannose galactose)
Molecular weight: 36200 Da (amino acid analysis)
pH optimum: 4.5 (RNA or homopolymer digestion); 6-6.3 (hydrolysis of various nucleoside 2',3'-cyclic phosphates, degradation of 3'-nucleotide benzyl ester)
pH stability: 6 (80°C, 5 min)
Thermal stability: 80 °C (pH 6.0, 5 min)

Piedade, J.; Zilhao, R.; Arraiano, C.M. Construction and characterisation of an absolute deletion mutant of Escherichia coli ribonuclease II (1995), FEMS Microbiol. Lett., 127, 187-194.
Organisms: Escherichia coli
Protein: absolute deletion mutant
Substrates and products: RNA + H2O -> 3'-phosphomononucleotides
Metals and ions: KCl (enhances activity)
Cloning: absolute deletion mutant

Coburn, G.A.; Mackie, G.A. Overexpression, purification, and properties of Escherichia coli ribonuclease II (1996), J. Biol. Chem., 271, 1048-1053.
Organisms: Escherichia coli
Substrates and products: RNA + H2O -> 3'-phosphomononucleotides (hydrolyzes in 3'- to 5'-direction, hydrolyzes single stranded RNA)
Metals and ions: KCl (enhances activity)
kcat: 0.15 s-1 for RNA
Specific activity: 223500 µmol/min/mg
Stability: substrate and product stalilizes
Cloning: overexpression in Escherichia coli
Purification: recombinant protein

Inada, Y.; Watanabe, H.; Ohgi, K.; Irie, M. Isolation, characterization, and primary structure of a base non-specific and adenylic acid preferential ribonuclease with higher specific activity from Trichoderma viride (1991), J. Biochem., 110, 896-904.
Organisms: Trichoderma viride
Substrates and products: RNA + H2O -> 3'-phosphomononucleotides
Inhibitors (-): Cu2+; Zn2+
Post-translational modification: glycoprotein (contains 2.1% neutral sugars and 2.1 residues/mol glucosamine)
Subunits: ? * 27500 RNase Trv, SDS-PAGE
Molecular weight: 27500 Da (? * 27500 RNase Trv, SDS-PAGE)
pH optimum: 4.5
Temperature optimum: 55 °C
pH stability: 4-10 (37°C, 1 h)
Names used: RNase Trv

Gurucharan Reddy, L.; Shankar, V. Preparation and properties of RNase T2 immobilized on concanavalin A-sepharose (1989), Appl. Biochem. Biotechnol., 22, 237-246.
Organisms: Aspergillus oryzae
Protein: immmobilized enzyme
Substrates and products: RNA + H2O -> 3'-phosphomononucleotides
Metals and ions: CuSO4 (activates immobilized enzyme, inhibits soluble)
Activators (+): EDTA activates soluble enzyme, no effect on immobilized
Inhibitors (-): Hg2+; Zn2+
KM: RNA: 555 mg/ml soluble enzyme, 266 mg/ml immobilized enzyme
Source tissue: commercial preparation (Takadiastase powder)
pH optimum: 4.5 (soluble and immobilized enzyme)
pH range: 3.5-5.5 (pH 3.5, 5.5: about 70% of activity maximum, soluble and immobilized enzyme); 3.5-6 (pH 3.5: 80% of activity maximum, soluble and immobilized form, pH 6: soluble form 100%, immobilized form 90% of maximum acitivity)
Temperature optimum: 62 °C (soluble and immobilized enzyme); 65 °C
Temperature range: 40-70 °C (40°C: about 60% of activity maximum, soluble and immobilized enzyme, 70°C: about 70% immobilized enzyme, 40% soluble enzyme, of activity maximum)
pH stability: 3.5 (1 h, about 20% loss of activity, soluble and immobilized form); 4.5-5.5 (1 h); 6 (1 h, about 10% loss of activity)
Thermal stability: 50 °C (pH 4.5, 1 h, soluble enzyme: about 29% loss of activity, immobilized enzyme: about 10% loss of activity); 70 °C (pH 4.5, 1 h, soluble form: complete loss of activity, immobilized form: about 40% loss of activity)
Stability: stability of immobilized enzyme; urea, 8 M, soluble and immobilized enzyme, stable
Purification: partial

Kawata, Y.; Sakiyama, F.; Hayashi, F.; Kyogoku, Y. Identification of two essential histidine residues of ribonuclease T2 from Aspergillus oryzae (1990), Eur. J. Biochem., 187, 255-262.
Organisms: Aspergillus oryzae
Substrates and products: RNA + H2O -> 3'-phosphomononucleotides
Inhibitors (-): diethyl dicarbonate (above pH 6.0, no inactivation in presence of 3'-AMP); iodoacetic acid
Source tissue: commercial preparation (Takadiastase powder)

Kawata, Y.; Sakiyama, F.; Tamaoki, H. Amino-acid sequence of ribonuclease T2 from Aspergillus oryzae (1988), Eur. J. Biochem., 176, 683-697.
Organisms: Aspergillus oryzae
Substrates and products: RNA + H2O -> 3'-phosphomononucleotides
Source tissue: commercial preparation (Takadiastase powder)
Post-translational modification: glycoprotein (7.9% sugar content)
Molecular weight: 29160 Da (amino acid sequence)

Kaiser, P.M.; Bonacker, L.; Witzel, H.; Holy, A. Studies on the reaction mechanism of a ribonuclease II from Aspergillus oryzae (1975), Hoppe-Seyler's Z. Physiol. Chem., 356, 143-155.
Organisms: Aspergillus oryzae
Reaction and mechanism: RNA + H2O = an [RNA fragment]-3'-nucleoside-3'-phosphate + a 5'-hydroxy-ribonucleotide-3'-[RNA fragment] (mechanism)
Substrates and products: 2',3'-5-NO3-Up + H2O -> ?; 2',3'-Cp + H2O -> ?; 2',3'-mUp + H2O -> ?; 2',3'-Up + H2O -> ?; ApA + H2O -> ?; ApC + H2O -> ?; ApG + H2O -> ?; ApU + H2O -> ?; CpA + H2O -> ?; GpA + H2O -> GMP + adenosine; GpU + H2O -> ?; IpU + H2O -> ?; RNA + H2O -> 3'-phosphomononucleotides; UpA + H2O -> ?; UpU + H2O -> ?
KM: 0.003 mM for ApG; 0.005 mM for ApA; 0.02 mM for GpA; 0.02 mM for CpA; 0.025 mM for ApC; 0.025 mM for 2',3'-Cp; 0.03 mM for ApU; 0.03 mM for 2',3'-Up; 0.05 mM for UpA; 0.05 mM for 2',3'-5-NO3-Up; 0.12 mM for GpU; 0.22 mM for UpU; 0.4 mM for 2',3'-mUp; 0.45 mM for IpU

Uchida, T.; Egami, F. The specificity of ribonuclease T2 (1967), J. Biochem., 61, 44-53.
Organisms: Aspergillus oryzae
Substrates and products: RNA + H2O -> 3'-phosphomononucleotides (preference for adenylic acid linkages in RNA); RNA + H2O -> 3'-phosphomononucleotides (e.g.: homopolynucleotides)

Yasuda, T.; Inoue, Y. Evidence for the presence of two kinetically distinct active forms of ribonuclease T2. The pH dependence of the steady-state kinetic parameter, kcat, for transphosphorylation of both a natural and a synthetic substrate (1981), Eur. J. Biochem., 114, 229-234.
Organisms: Aspergillus oryzae
Protein: 2 kinetically distinct active forms
Substrates and products: adenosine-3'-(1-naphthyl)phosphate + H2O -> ?; adenylyl (3'-5')uridine + H2O -> ?; transphosphorylation of adenylyl (3'-5') uridine and adenosine 3'-(1-naphthylphosphate); RNA + H2O -> 3'-phosphomononucleotides
KM: pH-dependence of Km, 2 kinetically distinct forms; 0.0182 mM for adenylyl(3'-5')uridine (pH 3.08, transphosphorylation); 0.0198 mM for adenosine 3'-(1-naphthyl)phosphate (pH 2.6, transphosphorylation); 0.0203 mM for adenylyl(3'-5')uridine (pH 3.9, transphosphorylation); 0.5889 mM for adenosine 3'-(1-naphthyl)phosphate (pH 7.2, transphosphorylation)
kcat: pH-dependence of turnover-number, 2 kinetically distinct forms; 0.00583 s-1 for adenosine-3'-(1-naphthyl)phosphate (pH 2.6, transphosphorylation); 0.0128 s-1 for adenylyl (3'-5')uridine (pH 3.1, transphosphorylation); 0.0173 s-1 for adenylyl (3'-5')uridine (pH 8.1, transphosphorylation); 0.0543 s-1 for adenylyl (3'-5')uridine (pH 7.1, transphosphorylation); 0.176 s-1 for adenosine-3'-(1-naphthyl)phosphate (pH 6.7, transphosphorylation)

Klemer, A.; Kuennemeyer, H.M.; Matern, H. Isolation and structure investigations on the ribonuclease T2 from Aspergillus oryzae, I. (1981), Z. Naturforsch. B, 36, 1163-1168.
Organisms: Aspergillus oryzae
Substrates and products: RNA + H2O -> 3'-phosphomononucleotides
Source tissue: commercial preparation (Takadiastase powder)
Post-translational modification: glycoprotein (16-17% carbohydrate, 12-13% neutral sugars and 4% glucosamine)

Kanaya, S.; Uchida, T. An affinity adsorbent, 5-adenylate-aminohexyl-sepharose. II. Purification and characterization of multi-forms of RNase T2 (1981), J. Biochem., 90, 473-481.
Organisms: Aspergillus oryzae
Protein: multiple forms: RNase T2, RNase T2-L1-5, common protein moiety, heterogeneities due to carbohydrate content
Substrates and products: RNA + H2O -> 3'-phosphomononucleotides
Source tissue: commercial preparation (Takadiastase powder)
Post-translational modification: glycoprotein (RNase T2: 10.2% carbohydrate, RNase T2-L1-5: about 50% carbohydrate)
Molecular weight: 36000 Da (gel filtration, RNase T2, larger forms, MW: 80000, have higher carbohydrate content); 80000 Da (gel filtration, RNase T2-L1-5, smaller form, MW: 36000, has smaller carbohydrate content)

Irie, M.; Ohgi, K.; Iwama, M. Photooxidation and carbethoxylation of a minor ribonuclease from Aspergillus saitoi (1977), J. Biochem., 82, 1701-1706.
Organisms: Aspergillus phoenicis
Substrates and products: RNA + H2O -> 3'-phosphomononucleotides
Inhibitors (-): diethyl dicarbonate (above pH 6.0, no inactivation in presence of 3'-AMP)
Oxidation stability: photooxidation, pH-dependence of photooxidation-inactivation in presence of methylene Blue, 2',3'-AMP prevents inactivation

Watanabe, H.; Ohgi, K.; Irie, M. Primary structure of a minor ribonuclease from Aspergillus saitoi (1982), J. Biochem., 91, 1495-1509.
Organisms: Aspergillus phoenicis
Substrates and products: RNA + H2O -> 3'-phosphomononucleotides
Molecular weight: 11710 Da (amino acid sequence)

Irie, M.; Ohgi, K. Further studies on the specificity of the minor ribonuclease from Aspergillus saitoi (1976), J. Biochem., 80, 39-43.
Organisms: Aspergillus phoenicis
Substrates and products: 2',3'-cCMP + H2O -> ?; 2',3'-cUMP + H2O -> ?; ApA + H2O -> ?; ApG + H2O -> ?; RNA + H2O -> 3'-phosphomononucleotides
Inhibitors (-): 2',3'-UMP; 2'-AMP; 2'-CMP; 2'-GMP; 3'-AMP; 3'-CMP; 3'-dAMP; 3'-dCMP; 3'-dGMP; 3'-dTMP; 3'-GMP; 5'-AMP; 5'-CMP; 5'-dAMP; 5'-dCMP; 5'-dGMP; 5'-dTMP; 5'-GMP; 5'-UMP; adenosine; cytidine; deoxyadenosine; deoxycytidine; deoxyguanosine; deoxyuridine; guanosine; thymidine; uridine
KM: 0.023 mM for ApA; 0.037 mM for ApG; 0.16 mM for 2',3'-cCMP; 0.43 mM for 2',3'-cUMP

Ohgi, K.; Irie, M. Purification and properties of a new ribonuclease from Aspergillus saitoi (1975), J. Biochem., 77, 1085-1094.
Organisms: Aspergillus phoenicis
Substrates and products: RNA + H2O -> 3'-phosphomononucleotides (rates of release of 2',3'-cyclic nucleotides in decreasing order: guanylic acid, adenylic acid, cytidylic acid, uridylic acid)
Inhibitors (-): Cu2+; Hg2+; NaCl; Zn2+
Post-translational modification: glycoprotein (0.8% neutral sugar, 0.6% amino sugar)
Subunits: ? * 12500, SDS-PAGE
Molecular weight: 12500 Da (? * 12500, SDS-PAGE)
pH optimum: 4 (cCMP); 4.5 (RNA or homopolymer digestion)
pH range: 3.5-6.5 (pH 3.5: about 20% of activity maximum, 6.5: less than 10% of activity maximum)
Temperature optimum: 50 °C
Temperature range: 30-60 °C (less than 25% of maximal activity above and below)
pH stability: 2-10 (70°C, 5 min)
Thermal stability: 70 °C (pH 2-10, 5 min)

Shen, V.; Schlessinger, D. RNases, I, II, and IV of Escherichia coli (1982), The Enzymes, 3rd Ed. (Boyer, P. D. , ed. ), 15B, 501-515.
Organisms: Aspergillus phoenicis, Escherichia coli
Substrates and products: RNA + H2O -> 3'-phosphomononucleotides [Escherichia coli, Aspergillus phoenicis]
Metals and ions: KCl (enhances activity) [Escherichia coli]; NaCl (enhances activity) [Escherichia coli]; NaF (enhances activity) [Escherichia coli]
Activators (+): polyamines stimulate [Escherichia coli]
Inhibitors (-): DNA (denatured) [Escherichia coli]; MgCl2 (slight) [Escherichia coli]
Localisation: ribosome [Escherichia coli]; ribosome (30S ribosomes, selectively) [Aspergillus phoenicis]
Molecular weight: 11710 Da (amino acid sequence) [Aspergillus phoenicis]
pH optimum: 8.1 [Escherichia coli]
pH range: 7.5-8.5 (pH 7.5, pH 8.5: 85% of activity maximum) [Escherichia coli]
pH stability: 3.9-8 (4°C, for at least 4 days) [Escherichia coli]; 9.8 (4°C, 8% loss of activity after 4 days) [Escherichia coli]
Thermal stability: 100 °C (pH 3.1: 15 min, pH 8.8: complete loss of activity) [Escherichia coli]
Storage: -20°C, after dialysis against water [Escherichia coli]

Imada, A.; Hunt, J.W.; van de Sande, H.; Sinskey, A.J.; Tannenbaum, S.R. Purification and properties of an intracellular ribonuclease from Candida lipolytica (1975), Biochim. Biophys. Acta, 395, 490-500.
Organisms: Yarrowia lipolytica
Reaction and mechanism: RNA + H2O = an [RNA fragment]-3'-nucleoside-3'-phosphate + a 5'-hydroxy-ribonucleotide-3'-[RNA fragment] (similar enzyme with possilbly exonucleolytic mechanism)
Substrates and products: not: DNA; RNA + H2O -> 3'-phosphomononucleotides (tRNA); RNA + H2O -> 3'-phosphomononucleotides (rRNA); RNA + H2O -> 3'-phosphomononucleotides (polyguanylic acid and duplexes of synthetic homopolymers less sensitive); RNA + H2O -> 3'-phosphomononucleotides (polyuridylic acid); RNA + H2O -> 3'-phosphomononucleotides (polyadenylic acid); RNA + H2O -> 3'-phosphomononucleotides (preference for pC-purine bonds); RNA + H2O -> 3'-phosphomononucleotides (polycytidylic acid)
Inhibitors (-): Cu2+; Zn2+
Molecular weight: 32000 Da (gel filtration)
pH optimum: 6
Temperature optimum: 60 °C
Thermal stability: 50 °C (neutral pH, up to 50°C); 64 °C (30 min, pH 4.2: 95% inactivation, pH 6.6: 49% inactivation, pH 10.0: 64% inactivation)

Pietrzak, M.; Cudny, H.; Maluszynski, M. Purification and properties of two ribonucleases and a nuclease from barley seeds (1980), Biochim. Biophys. Acta, 614, 102-112.
Organisms: Hordeum vulgare
Protein: barley, 2 forms with different pH-optima: RNAase I, RNAase II
Substrates and products: RNA + H2O -> 3'-phosphomononucleotides
Inhibitors (-): Cu2+; Fe2+ (slight); Hg2+; Mn2+ (slight)
Source tissue: seed
Molecular weight: 19000 Da (gel filtration)
pH optimum: 5.7 (RNAase I); 6.4 (RNAase II)
Purification: barley

Shimada, H.; Inokuchi, N.; Oduwaki, H.; Koyama, T.; Irie, M. Purification and characterization of a base non-specific and adenylic acid preferring ribonuclease from the fruit bodies of Lentinus edodes (1991), Agric. Biol. Chem., 55, 1167-1169.
Organisms: Lentinula edodes
Substrates and products: RNA + H2O -> 3'-phosphomononucleotides (2',3'-cyclic nucleotide intermediates)
Inhibitors (-): Cu2+; Hg2+
Source tissue: fruit body
pH optimum: 4.25
pH stability: 3-7 (37°C, 1 h)
Thermal stability: 50 °C (fully active up to 50°C, then decrease in activity with increase in temperature, no acitivity at 65°)
Names used: RNase Le2

Kawata, Y.; Hamaguchi, K. Stability of ribonuclease T2 from Aspergillus oryzae (1995), Protein Sci., 4, 416-420.
Organisms: Aspergillus oryzae
Substrates and products: RNA + H2O -> 3'-phosphomononucleotides
Renaturation: refolding slowly after treatment with 4 M guanidine-HCl

Watanabe, H.; Fauzi, H.; Iwama, M.; Onda, T.; Ohgi, K.; Irie, M. Base non-specific acid ribonuclease from Irpex lacteus, primary structure and phylogenetic relationships in RNase T2 family enzymes (1995), Biosci. Biotechnol. Biochem., 59, 2097-2103.
Organisms: Irpex lacteus
Protein: 2 enzymes, Irp1 and Irp2
Substrates and products: RNA + H2O -> 3'-phosphomononucleotides
Post-translational modification: glycoprotein (Irp1)
Subunits: ? * 20000, Irp2, SDS-PAGE; ? * 25000, Irp1, SDS-PAGE
Molecular weight: 20000 Da (? * 20000, Irp2, SDS-PAGE); 25000 Da (? * 25000, Irp1, SDS-PAGE)
Names used: RNase Irp1; RNase Irp2

Ohgi, K.; Takeuchi, M.; Iwama, M.; Irie, M. Enzymatic properties of double mutant enzymes at Asp51 and Trp49 and Asp51 and Tyr57 of RNase Rh from Rhizopus niveus (1997), Biosci. Biotechnol. Biochem., 61, 1913-1918.
Organisms: Rhizopus niveus
Substrates and products: RNA + H2O -> 3'-phosphomononucleotides (poly(A), poly(I), poly(C), poly(U))
Variants: D51NW49F (preference for cytidylic acid); D51SY57W (preference for guanylic acid); D51TW49F (preference for cytidylic acid); D51TY57W (preference for guanylic acid)
Purification: mutant proteins
Names used: RNase Rh

Leon, D.; Gite, S.; Shankar, V. Partial purification and immobilization of ribonuclease T2 (1992), Biotechnol. Appl. Biochem., 16, 11-18.
Organisms: Aspergillus oryzae
Substrates and products: RNA + H2O -> 3'-phosphomononucleotides
Specific activity: 366.6 µmol/min/mg
Source tissue: commercial preparation (Takadiastase powder)
Temperature range: 40-70 °C (40°C: 100% activity of immobilized enzyme, 70°C: 20% of maximum activity of immobilized enzyme)

Inokuchi, N.; Kobayashi, H.; Miyamoto, M.; Koyama, T.; Iwama, M.; Ohgi, K.; Irie, M. Primary structure of base non-specific and acid ribonuclease from bullfrog (Rana catesbeiana) (1997), Biol. Pharm. Bull., 20, 471-478.
Organisms: Lithobates catesbeianus
Protein: bullfrog
Substrates and products: RNA + H2O -> 3'-phosphomononucleotides
Source tissue: liver
Subunits: ? * 24000, RNase RCL2, SDS-PAGE
Molecular weight: 24000 Da (? * 24000, RNase RCL2, SDS-PAGE)
Names used: RNase RCL2

Ohgi, K.; Takeuchi, M.; Iwama, M.; Irie, M. Enzymatic properties of mutant enzymes at Trp49 and Tyr57 of RNase Rh from Rhizopus niveus (1996), J. Biochem., 119, 9-15.
Organisms: Rhizopus niveus
Substrates and products: RNA + H2O -> 3'-phosphomononucleotides
KM: for different mutants
Variants: W49A (greatly increased activity); W49F (16% activity of native enzyme); W49F (higher preference toward pyrimidine bases); W49I (greatly increased activity); W49Y (greatly increased activity); Y57A (more active toward RNA and less active toward XpGs); Y57F (greatly increased activity); Y57G (more active toward RNA and less active toward XpGs); Y57K (more active toward RNA and less active toward XpGs); Y57M (more active toward RNA and less active toward XpGs); Y57V (more active toward RNA and less active toward XpGs); Y57W (greatly increased activity); Y57W (higher preference toward purine bases)
Purification: mutant proteins
Names used: RNase Rh

Watanabe, H.; Narumi, H.; Inaba, T.; Ohgi, K.; Irie, M. Purification, some properties, and primary structure of a base non-specific ribonuclease from Oyster (Crussdstrea grigus) (1993), J. Biochem., 114, 800-807.
Organisms: Crassostrea gigas
Protein: oyster
Substrates and products: ApG + H2O -> ?; CpG + H2O -> ?; GpG + H2O -> ?; RNA + H2O -> 3'-phosphomononucleotides; UpG + H2O -> ?
KM: 0.69 mM for UpG; 0.71 mM for GpG; 1.14 mM for ApG; 2.15 mM for CpG
Subunits: ? * 28000, RNase Oy, SDS-PAGE
Molecular weight: 24360 Da (amino acid sequence); 28000 Da (? * 28000, RNase Oy, SDS-PAGE)
pH optimum: 5
Names used: RNase Oy

Inokuchi, N.; Saitoh, S.; Kobayashi, H.; Itagaki, T.; Koyama, T.; Uchiyama, S.; Iwama, M.; Ohgi, K.; Irie, M. Characterization and primary structure of a base non-specific and acid ribonuclease from Dictostelium discoideum (1998), J. Biochem., 124, 848-856.
Organisms: Dictyostelium discoideum
Protein: slime mold
Substrates and products: RNA + H2O -> 3'-phosphomononucleotides (release rates in decreasing order: GMP, UMP, AMP, CMP)
Inhibitors (-): Cu2+; Zn2+
Source tissue: cell suspension culture
Post-translational modification: glycoprotein
pH optimum: 5
Names used: RNase Ddi

Ohgi, K.; Takeuchi, M.; Iwama, M.; Irie, M. Enzymatic properties of mutant forms of RNase Rh from Rhizopus niveus as to Asp51 (1996), J. Biochem., 119, 548-552.
Organisms: Rhizopus niveus
Substrates and products: RNA + H2O -> 3'-phosphomononucleotides
KM: for different mutants
Variants: D51A (high activity toward polyI and polyC and reduced activity toward polyA and polyU); D51E (high activity toward polyI and polyC and reduced activity toward polyA and polyU); D51K (high activity toward polyI and polyC and reduced activity toward polyA and polyU); D51N (high activity toward polyI and polyC and reduced activity toward polyA and polyU); D51Q (high activity toward polyI and polyC and reduced activity toward polyA and polyU); D51S (high activity toward polyI and polyC and reduced activity toward polyA and polyU); D51T (high activity toward polyI and polyC and reduced activity toward polyA and polyU)
Names used: RNase Rh

Ohgi, K.; Horiuchi, H.; Watanabe, H.; Takagi, M.; Yano, K.; Irie, M. Expression of RNase Rh from Rhizopus niveus in yeast and characterization of the secreted proteins (1991), J. Biochem., 109, 776-785.
Organisms: Rhizopus niveus
Substrates and products: RNA + H2O -> 3'-phosphomononucleotides
Cloning: overexpression in Saccharomyces cerevisiae
Purification: mutant proteins
Names used: RNase Rh

Yagi, H.; Kobayashi, H.; Inokuchi, N.; Koyama, T.; Irie, M. Purification, and properties of a base non-specific acid ribonuclease from bullfrog (Rana cateseiana) (1995), Biol. Pharm. Bull., 18, 219-222.
Organisms: Lithobates catesbeianus
Protein: bullfrog
Substrates and products: RNA + H2O -> 3'-phosphomononucleotides (release rates in order 3'-UMP, 3'-GMP, 3'-AMP)
Source tissue: liver
Subunits: ? * 25000, RCL2, SDS-PAGE
Molecular weight: 25000 Da (? * 25000, RCL2, SDS-PAGE)
pH optimum: 5
Names used: RNase RCL2

Suzuki, A.; Yao, M.; Tanaka, I.; Numata, T.; Kikukawa, S.; Yamasaki, N.; Kimura, M. Crystal structures of the ribonuclease MC1 from bitter gourd seeds, complexed with 2'-UMP or 3'-UMP, reveal structural basis for uridine specificity (2000), Biochem. Biophys. Res. Commun., 275, 572-576.
Organisms: Momordica charantia
Protein: bitter gourd
Reaction and mechanism: RNA + H2O = an [RNA fragment]-3'-nucleoside-3'-phosphate + a 5'-hydroxy-ribonucleotide-3'-[RNA fragment] (substrate recognition, binding and specificity, Asn71 and Leu73 are involved)
Substrates and products: CpU + H2O -> ?; enzyme preferentially cleaves the 5'-side of uridine, Asn71 and Leu73 are involved in substrate specificity; RNA + H2O -> ?
KM: 1.1 mM for CpU (mutant R74S, pH 6.5, 37°C); 1.38 mM for CpU (wild-type enzyme, pH 6.5, 37°C); 1.57 mM for CpU (mutant V72L, pH 6.5, 37°C); 9.63 mM for CpU (mutant N71T, pH 6.5, 37°C); 20 mM for CpU (mutant L73A, pH 6.5, 37°C)
kcat: 5.37 s-1 for CpU (mutant N71T, pH 6.5, 37°C); 7.38 s-1 for CpU (mutant R74S, pH 6.5, 37°C); 12.3 s-1 for CpU (mutant V72L, pH 6.5, 37°C); 12.42 s-1 for CpU (wild-type enzyme, pH 6.5, 37°C); 13.1 s-1 for CpU (mutant L73A, pH 6.5, 37°C)
Source tissue: seed
Variants: L73A (site-directed mutagenesis, slightly increased catalytic efficiency and 14.5fold decreased binding affinity compared to the wild-type enzyme); N71T (site-directed mutagenesis, 2.3fold decreased catalytic efficiency and 7.0fold decreased binding affinity compared to the wild-type enzyme); R74S (site-directed mutagenesis, decreased catalytic efficiency and 0.8fold increased binding affinity compared to the wild-type enzyme); V72L (site-directed mutagenesis, catalytic efficiency and binding affinity similar to the wild-type enzyme)
pH optimum: 6.5 (assay at)
Temperature optimum: 37 °C (assay at)
Crystal structure: 19 mg/ml wild-type enzyme in complex with 2'-UMP and 3'-UMP, hanging drop vapour diffusion method, reservoir solution contains 0.2 M sodium acetate, 0.1 M sodium cacodylate, pH 6.7, 21% PEG 8000, 10 mM 2'-UMP or 3'-UMP, 4 days, X-ray diffraction structure determination and analysis at 1.48 and 1.77 A resolution, respectively
Cloning: expression of mutant enzymes in Escherichia coli BL21(DE3)
Names used: enzyme belongs to the ribonuclease T2 family; ribonuclease MC1; RNase MC1

Ohgi, K.; Kudo, S.; Takeuchi, M.; Iwama, M.; Irie, M. Enzymatic properties of phenylalanine 101 mutant enzyme of ribonuclease Rh from Rhizopus niveus (2000), Biosci. Biotechnol. Biochem., 64, 2068-2074.
Organisms: Rhizopus niveus
Reaction and mechanism: RNA + H2O = an [RNA fragment]-3'-nucleoside-3'-phosphate + a 5'-hydroxy-ribonucleotide-3'-[RNA fragment] (Phe101 is important for catalytic activity)
Substrates and products: ApA + H2O -> AMP + adenosine; ApC + H2O -> AMP + cytosine; ApG + H2O -> AMP + guanosine; ApU + H2O -> AMP + uridine; CpA + H2O -> CMP + adenosine; CpC + H2O -> CMP + cytidine; CpG + H2O -> CMP + guanosine; CpU + H2O -> 3'-CMP + uridine; GpA + H2O -> GMP + adenosine; GpC + H2O -> GMP + cytosine; GpG + H2O -> GMP + guanosine (best substrate); GpU + H2O -> GMP + uridine; subsite base specificities at the B1 and B2 site of wild-type and mutant enzymes, overview; RNA + H2O -> ?; UpA + H2O -> UMP + adenosine; UpC + H2O -> UMP + cytosine; UpG + H2O -> UMP + guanosine; UpU + H2O -> UMP + uridine
KM: Km values for mutant enzymes with diverse dinucleotide substrates, overview; 0.045 mM for GpG (wild-type enzyme, pH 5.0, 23°C); 0.049 mM for CpC (wild-type enzyme, pH 5.0, 23°C); 0.052 mM for ApG (wild-type enzyme, pH 5.0, 23°C); 0.063 mM for UpG (wild-type enzyme, pH 5.0, 23°C); 0.065 mM for ApA (wild-type enzyme, pH 5.0, 23°C); 0.068 mM for UpC (wild-type enzyme, pH 5.0, 23°C); 0.072 mM for GpA (wild-type enzyme, pH 5.0, 23°C); 0.076 mM for CpU (wild-type enzyme, pH 5.0, 23°C); 0.078 mM for ApU (wild-type enzyme, pH 5.0, 23°C); 0.079 mM for GpU (wild-type enzyme, pH 5.0, 23°C); 0.11 mM for GpC (wild-type enzyme, pH 5.0, 23°C); 0.11 mM for CpG (wild-type enzyme, pH 5.0, 23°C); 0.13 mM for ApC (wild-type enzyme, pH 5.0, 23°C); 0.13 mM for CpA (wild-type enzyme, pH 5.0, 23°C); 0.13 mM for UpU (wild-type enzyme, pH 5.0, 23°C); 0.14 mM for UpA (wild-type enzyme, pH 5.0, 23°C)
Specific activity: 0.18 µmol/min/mg (purified recombinant mutant F101K); 0.7 µmol/min/mg (purified recombinant mutant F101R); 7.8 µmol/min/mg (purified recombinant mutant F101A); 8.6 µmol/min/mg (purified recombinant mutant F101Q); 60 µmol/min/mg (purified recombinant mutant F101I); 110 µmol/min/mg (purified recombinant mutant F101W); 340 µmol/min/mg (purified recombinant mutant F101L); 1600 µmol/min/mg (purified wild-type enzyme)
Variants: F101A (site-directed mutagenesis, below 1% activity compared to the wild-type enzyme); F101I (site-directed mutagenesis, 3.8% activity compared to the wild-type enzyme); F101K (site-directed mutagenesis, below 1% activity compared to the wild-type enzyme); F101L (site-directed mutagenesis, 20% activity compared to the wild-type enzyme); F101Q (site-directed mutagenesis, below 1% activity compared to the wild-type enzyme); F101W (site-directed mutagenesis, 7% activity compared to the wild-type enzyme)
pH optimum: 5 (assay at)
Temperature optimum: assay temperatures depending on substrate
Cloning: expression of mutant enzymes in Saccharomyces cerevisiae R27-7C-1C, secretion to culture medium
Purification: recombinant mutant enzymes from culture supernatant of transformed Saccharomyces cerevisiae
Names used: base-nonspecific RNase Rh; enzyme belongs to the ribonuclease T2 family; RNase Rh

Numata, T.; Kashiba, T.; Hino, M.; Funatsu, G.; Ishiguro, M.; Yamasaki, N.; Kimura, M. Expression and mutational analysis of amino acid residues involved in catalytic activity in a ribonuclease MC1 from the seeds of bitter gourd (2000), Biosci. Biotechnol. Biochem., 64, 603-605.
Organisms: Momordica charantia
Protein: bitter gourd
Reaction and mechanism: RNA + H2O = an [RNA fragment]-3'-nucleoside-3'-phosphate + a 5'-hydroxy-ribonucleotide-3'-[RNA fragment] (residues His34, His 83, Glu84, Lys87, and His88 may be involved in catalysis)
Substrates and products: CpU + H2O -> ?; transphosphorylation; RNA + H2O -> ? (from yeast)
KM: 2.47 mM for CpU (wild-type enzyme); 2.58 mM for CpU (mutant K87A); 8.31 mM for CpU (mutant H83A); 11.2 mM for CpU (mutant E84A)
kcat: wild-type and mutant enzymes
Source tissue: seed
Variants: E84A (site-directed mutagenesis, decreased kcat, 90% reduced activity compared to the wild-type enzyme); H34A (site-directed mutagenesis, active site residue, inactive mutant); H83A (site-directed mutagenesis, decreased kcat, 80% reduced activity compared to the wild-type enzyme); H88A (site-directed mutagenesis, active site residue, inactive mutant); K87A (site-directed mutagenesis, decreased kcat, 45% reduced activity compared to the wild-type enzyme)
Cloning: overexpression of wild-type and mutant enzymes in Escherichia coli BL21(DE3)
Names used: enzyme belongs to the ribonuclease T2 family; ribonuclease MC1; RNase MC1

Kobayashi, H.; Itagaki, T.; Inokuchi, N.; Ohgi, K.; Wada, T.; Iwama, M.; Irie, M. A new type of RNase T2 ribonuclease in two Basidiomycetes fungi, Lentinus edodes and Irpex lacteus (2003), Biosci. Biotechnol. Biochem., 67, 2307-2310.
Organisms: Irpex lacteus, Lentinula edodes
Protein: Q8LW55 (basidomycete fungi) [Irpex lacteus]; Q7Z869 (basidomycete fungi) [Lentinula edodes]
Localisation: extracellular (secretion at early stage of development) [Irpex lacteus]
Source tissue: culture medium [Irpex lacteus]
Post-translational modification: glycoprotein (RNase Le45 is the N-glycosylated form of RNase Le37, the Ser/Thr-rich domain is highly O-glycosylated) [Lentinula edodes]
Subunits: x * 45000, SDS-PAGE [Lentinula edodes, Irpex lacteus]; 3 domains: a RNase active domain, a Ser/Thr-rich domain, and a C-terminal 10 kDa domain [Lentinula edodes, Irpex lacteus]
Molecular weight: 45000 Da (x * 45000, SDS-PAGE) [Lentinula edodes, Irpex lacteus]
Cloning: DNA and amino acid sequence determination and analysis [Lentinula edodes]
Names used: base non-specific ribonuclease [Lentinula edodes, Irpex lacteus]; RNase Irp3 [Irpex lacteus]; RNase Le37 [Lentinula edodes]; RNase Le45 [Lentinula edodes]; RNase T2 [Lentinula edodes, Irpex lacteus]

Ohgi, K.; Iwama, M.; Inokuchi, N.; Irie, M. Enzymatic properties of glutamine 32 mutants of RNase Rh from Rhizopus niveus, a trial to alter the most preferential inter-nucleotidic linkages of RNase Rh (2003), Biosci. Biotechnol. Biochem., 67, 570-576.
Organisms: Rhizopus niveus
Reaction and mechanism: RNA + H2O = an [RNA fragment]-3'-nucleoside-3'-phosphate + a 5'-hydroxy-ribonucleotide-3'-[RNA fragment] (active site structure, Glu32 is an essential part of the B2-substrate recognition and binding site)
Substrates and products: ApA + H2O -> AMP + adenosine; ApC + H2O -> AMP + cytosine; ApG + H2O -> AMP + guanosine; ApU + H2O -> AMP + uridine; CpA + H2O -> CMP + adenosine; CpC + H2O -> CMP + cytidine; CpG + H2O -> CMP + guanosine; CpU + H2O -> 3'-CMP + uridine; GpA + H2O -> GMP + adenosine; GpC + H2O -> GMP + cytosine; GpG + H2O -> GMP + guanosine (best substrate); GpU + H2O -> GMP + uridine; subsite base specificities at the B1 and B2 site of wild-type and mutant enzymes, overview; RNA + H2O -> nucleoside 3'-phosphates and 3'-phosphooligonucleotides (from yeast; product: via oligonucleotides or mononucleotides with 2',3'-cyclic phosphate at the 3'-side); UpA + H2O -> UMP + adenosine; UpC + H2O -> UMP + cytosine; UpG + H2O -> UMP + guanosine; UpU + H2O -> UMP + uridine
KM: Km values for mutant enzymes with diverse dinucleotide substrates, overview; 0.044 mM for GpG (wild-type enzyme, pH 5.0, 23°C); 0.047 mM for CpC (wild-type enzyme, pH 5.0, 23°C); 0.052 mM for ApG (wild-type enzyme, pH 5.0, 23°C); 0.06 mM for UpG (wild-type enzyme, pH 5.0, 23°C); 0.065 mM for ApA (wild-type enzyme, pH 5.0, 23°C); 0.066 mM for UpC (wild-type enzyme, pH 5.0, 23°C); 0.069 mM for GpA (wild-type enzyme, pH 5.0, 23°C); 0.072 mM for ApU (wild-type enzyme, pH 5.0, 23°C); 0.075 mM for GpU (wild-type enzyme, pH 5.0, 23°C); 0.081 mM for CpU (wild-type enzyme, pH 5.0, 23°C); 0.107 mM for GpC (wild-type enzyme, pH 5.0, 23°C); 0.113 mM for UpU (wild-type enzyme, pH 5.0, 23°C); 0.117 mM for CpG (wild-type enzyme, pH 5.0, 23°C); 0.12 mM for ApC (wild-type enzyme, pH 5.0, 23°C); 0.13 mM for CpA (wild-type enzyme, pH 5.0, 23°C); 0.144 mM for UpA (wild-type enzyme, pH 5.0, 23°C)
Specific activity: 150 µmol/min/mg (purified recombinant mutant Q32F); 330 µmol/min/mg (purified recombinant mutant Q32N); 420 µmol/min/mg (purified recombinant mutant Q32D); 620 µmol/min/mg (purified recombinant mutant Q32V); 1250 µmol/min/mg (purified recombinant mutant Q32E); 1600 µmol/min/mg (purified recombinant wild-type enzyme); 1800 µmol/min/mg (purified recombinant mutant Q32L); 2000 µmol/min/mg (purified recombinant mutant Q32T)
Variants: construction of enzyme mutants which possess designed substrate specificity, conversion of the base-nonspecific wild-type to base-specific mutants; Q32D (site-directed mutagenesis, 26% activity compared to the wild-type enzyme); Q32E (site-directed mutagenesis, 78% activity compared to the wild-type enzyme); Q32F (site-directed mutagenesis, 9.3% activity compared to the wild-type enzyme); Q32L (site-directed mutagenesis, 112% activity compared to the wild-type enzyme); Q32N (site-directed mutagenesis, 21% activity compared to the wild-type enzyme); Q32T (site-directed mutagenesis, 125% activity compared to the wild-type enzyme); Q32V (site-directed mutagenesis, 39% activity compared to the wild-type enzyme)
pH optimum: 5 (assay at)
Temperature optimum: 37 °C (assay at)
Cloning: expression of wild-type and mutant enzymes in Saccharomyces cerevisiae strain R27-7C-1C
Purification: recombinant wild-type and mutant enzymes from Saccharomyces cerevisiae
Names used: base-nonspecific RNase; enzyme belongs to the RNase T2 family; RNase Rh